Relations of Homo sapiens COX10-DT in Comparative Toxicogenomics Database, through Pathway Commons

COX10-DT is affected by Lactic Acid [PMID 30851411]; sodium dodecyl sulfate [PMID 31734321].